Regulon: AAur_2567 regulon
Organism: Brevibacterium linens BL2
Source: RegPrecise 3
Regulator type: Transcription factor
Size: 3 genes in 1 operons
Method: comparative genomics reconstruction; positions are relative to the first gene's start codon
Biological process: Multidrug resistance; Multidrug efflux
Regulator family: GntR/Others
Regulator locus tag: BlinB01001376
Regulog: AAur_2567 - Micrococcineae

Regulated operons:
Operon AAur_2567-lp_2743-lp_2744
  Site: CATGGTTAGTTAGTTGAGTAACTAACCAAC at -45 (score 6.9)
  AAur_2567 (BlinB01001376): Transcriptional regulator, GntR family
  lp_2743 (BlinB01001377): ABC-type multidrug transport system, ATPase component
  lp_2744 (BlinB01001378): ABC-type multidrug transport system, permease component
